naphthyl-2-methylsuccinate synthase beta subunit
KEGG ortholog K15567
Symbol: nmsB
EC: 4.1.99.-

[Reactions catalysed]
- 2-Methylnaphthalene + Fumarate <=> 2-Naphtylmethylsuccinic acid (R06903)

[Pathways]
- Naphthalene degradation (map00626)
- Microbial metabolism in diverse environments (map01120)
- Degradation of aromatic compounds (map01220)

[References]
- Selesi D et al. Combined genomic and proteomic approaches identify gene clusters involved in anaerobic 2-methylnaphthalene degradation in the sulfate-reducing enrichment culture N47. J Bacteriol 192:295-306 (2010) doi:10.1128/JB.00874-09
